Relations of Homo sapiens CZIB in Comparative Toxicogenomics Database, through Pathway Commons
This database curates links between chemicals and genes. Its gene-to-gene pairs are inferred by rule, often only because both genes are linked to the same chemical, so the cited papers may not show a direct effect.

CZIB has its expression controlled by FGF2 [PMID 37664457].
CZIB has its state changed by ABCC1 [PMID 12018890, 23052202, 26598702]; AQP9 [PMID 15336539, 16968895, 19100828, 23563754, 25953102, 26598702]; CSF3 [PMID 22940758, 26598702]; SLC2A1 [PMID 17064664, 26598702].
CZIB is affected by Arsenic Trioxide [PMID 26598702]; Bisphenol B [PMID 34186270]; Resveratrol [PMID 23557933]; all-trans-retinoic acid [PMID 33167477]; aristolochic acid A [PMID 33212167]; atrazine [PMID 22378314]; bisphenol A [PMID 37567409]; diethylstilbestrol [PMID 36621641]; ivermectin [PMID 32959892]; sodium arsenite [PMID 21457566, 29361514]; sunitinib [PMID 31533062]; valproic acid [PMID 23179753, 25979313, 29154799].